1,2,3,7,8-pentachlorodibenzo-p-dioxin
Macaca mulatta, Comparative Toxicogenomics Database, MeSH C051452

1,2,3,7,8-pentachlorodibenzo-p-dioxin results in increased activity of protein:
- CSK (PMID 9707505)

Interactions in context:
- AHR protein promotes the reaction [1,2,3,7,8-pentachlorodibenzo-p-dioxin results in increased activity of CSK protein] (PMID 9707505)
